Relations of Homo sapiens SSTR5 in PhosphoSitePlus, through Pathway Commons

SSTR5 has its phosphorylation controlled by GRK2 [PMID 23418396, 24637622].